Pathway: galactose metabolism
Organism: Erwinia tasmaniensis (strain DSM 17950 / CFBP 7177 / CIP 109463 / NCPPB 4357 / Et1/99)

Class: Carbohydrate metabolism

Member: Galactokinase, gene galK (ETA_22790), UniProt B2VBV2, EC 2.7.1.6
  alpha-D-galactose + ATP = alpha-D-galactose 1-phosphate + ADP + H(+) [RHEA:13553]
  Location: Cytoplasm
  Evidence for the pathway: by sequence model
